Endrin
Drosophila melanogaster, Comparative Toxicogenomics Database, MeSH D004732

Interactions in context:
- RDL protein affects the susceptibility to Endrin (PMID 1904046)
